Pathway figure: Gli phosphorylation code
Paper: Phosphorylation of Ci/Gli by Fused family kinases promotes Hedgehog signaling. Yuhong Han, et al. Dev Cell. ;50(5):610-626.e4. PMC6736714, F8
Possible Homo sapiens genes, matched automatically to the figure's text: SMO, SUFU, ULK3, STK36
Possible Mus musculus genes, matched automatically to the figure's text: Smo, cir, Sufu, Ulk3, Stk36

Caption: Ci and Gli2/3 are phosphorylated on distinct set of sites by different combination of kinases in the absence or presence of Hh, which generate CiR/GliR and CiA/GliA, respectively. Phosphorylation sites are color-coded to reflect their positive (green) or negative (red) influence on Hh pathway activity. See text for details.
